Organism: Brucella abortus (strain 2308)

Sub-pathway: (S)-malate from isocitrate
Step 2 of 2: Malate synthase G, gene glcB (BAB1_1663), UniProt Q2YRK5, EC 2.3.3.9
  glyoxylate + acetyl-CoA + H2O = (S)-malate + CoA + H(+) [RHEA:18181]
  Cofactors: Mg(2+)
  Location: Cytoplasm
  Evidence for the pathway: by sequence model

Pathway: glyoxylate cycle (carbohydrate metabolism) in Brucella abortus (strain 2308).
